Reactions of EC class 1.14.16 outside named pathways (BKMS-react)

- alkylglycerol monooxygenase (EC 1.14.16.5): 1-Alkyl-sn-glycerol + Tetrahydropteridine + Oxygen <=> 1-Hydroxyalkyl-sn-glycerol + 4a-Hydroxy-5,6,7,8-tetrahydropteridine
   note: natural substrates, generic
   ids: BRENDA BR40402
- phenylalanine 3-monooxygenase (EC 1.14.16.7): L-Phenylalanine + Tetrahydropteridine + Oxygen <=> 3-Hydroxy-L-phenylalanine + 4a-Hydroxy-5,6,7,8-tetrahydropteridine
   note: natural substrates
   ids: BRENDA BR50848
- phenylalanine 3-monooxygenase (EC 1.14.16.7): L-phenylalanine + tetrahydrobiopterin + O2 = 3-hydroxy-L-phenylalanine + 4a-hydroxytetrahydrobiopterin
   note: natural substrates
   ids: BRENDA BS424873
- alkylglycerol monooxygenase (EC 1.14.16.5): 1-O-alkyl-sn-glycerol + 5,6,7,8-tetrahydropteridine + dioxygen = 1-(1-hydroxyalkyl)-sn-glycerol + 4a-hydroxytetrahydropteridine
   note: natural substrates, generic
   ids: MetaCyc GLYCERYL-ETHER-MONOOXYGENASE-RXN
- mandelate 4-monooxygenase (EC 1.14.16.6): (S)-mandelate + 5,6,7,8-tetrahydropteridine + dioxygen = (S)-4-hydroxymandelate + 4a-hydroxytetrahydropteridine
   note: natural substrates
   ids: MetaCyc MANDELATE-4-MONOOXYGENASE-RXN
- phenylalanine 3-monooxygenase (EC 1.14.16.7): L-phenylalanine + 5,6,7,8-tetrahydropteridine + dioxygen = 3-hydroxy-L-phenylalanine + 4a-hydroxytetrahydropteridine
   note: natural substrates
   ids: MetaCyc RXN-13555
- tryptophan 5-monooxygenase (EC 1.14.16.4): L-tryptophan + tetrahydropteridine + O2 = 5-hydroxy-L-tryptophan + dihydropteridine + H2O
   note: natural substrates
   ids: BRENDA BS288181
- alkylglycerol monooxygenase (EC 1.14.16.5): 1-alkyl-sn-glycerol + tetrahydrobiopterin + O2 = 1-O-alkyl-sn-glycerol + dihydrobiopterin + H2O
   note: natural substrates, generic
   ids: BRENDA BS442130
- alkylglycerol monooxygenase (EC 1.14.16.5): 1-alkyl-sn-glycerol + tetrahydrobiopterin + O2 = 1-hydroxyalkyl-sn-glycerol + dihydrobiopterin + H2O
   note: natural substrates, generic
   ids: BRENDA BS370243
- alkylglycerol monooxygenase (EC 1.14.16.5): 1-O-alkyl-sn-glycerol + tetrahydrobiopterin + O2 = 1-O-(1-hydroxyalkyl)-sn-glycerol + dihydrobiopterin + H2O
   note: natural substrates, generic
   ids: BRENDA BS427266
- alkylglycerol monooxygenase (EC 1.14.16.5): 1-O-alkyl-sn-glycerol 3-phosphate + tetrahydrobiopterin + O2 = 1-O-(1-hydroxyalkyl)-sn-glycerol 3-phosphate + 6,7-[8]-dihydrobiopterin + H2O
   note: natural substrates, generic
   ids: BRENDA BS427267
- alkylglycerol monooxygenase (EC 1.14.16.5): prodigiosin + tetrahydrobiopterin + O2 = cycloprodigiosin + dihydrobiopterin + H2O
   note: natural substrates
   ids: BRENDA BS442515
- alkylglycerol monooxygenase (EC 1.14.16.5): 1-O-alkyl-2-lyso-sn-glycero-3-phosphocholine + tetrahydrobiopterin + O2 = glycerophosphocholine + alkylaldehyde + dihydrobiopterin + H2O
   note: natural substrates, generic
   ids: BRENDA BS427265
- alkylglycerol monooxygenase (EC 1.14.16.5): lyso-alkyl-glycerol phospholipid + tetrahydrobiopterin + O2 = 1-O-(1-hydroxyalkyl)-sn-glycerol + 6,7-[8]-dihydrobiopterin + H2O
   note: natural substrates, generic
   ids: BRENDA BS427477
- phenylalanine 4-monooxygenase (EC 1.14.16.1): L-phenylalanine + (6R)-tetrahydrobiopterin + O2 = L-tyrosine + (6R)-dihydrobiopterin + H2O
   note: natural substrates
   ids: BRENDA BS370246
- tyrosine 3-monooxygenase (EC 1.14.16.2): L-tyrosine + tetrahydropteridine + O2 = 3,4-dihydroxyphenylalanine + dihydropteridine + H2O
   note: natural substrates
   ids: BRENDA BS398928